Relations of Homo sapiens TRIM38 in Comparative Toxicogenomics Database, through Pathway Commons
Gene-to-gene relations here were derived automatically, often by joining two papers through a shared chemical. They need not mean that one gene acts on the other.

TRIM38 has its expression controlled by INS [PMID 28628672]; NOG [PMID 27188386].
TRIM38 has its state changed by AQP7 [PMID 11972053, 32406909]; AQP9 [PMID 11972053, 19341753, 32406909]; AS3MT [PMID 28537708, 32406909]; CTSL [PMID 23968587, 32406909]; GSTO1 [PMID 16930657, 32406909]; PNP [PMID 12928150, 19248796, 32406909]; SLCO1B1 [PMID 16479312, 32406909].
TRIM38 is affected by (S)-colchicine [PMID 24211769]; 2-palmitoylglycerol [PMID 37199045]; 3-isobutyl-1-methyl-7H-xanthine [PMID 28628672]; 4,4'-sulfonyldiphenol [PMID 28628672]; Delta(9)-tetrahydrocannabinol [PMID 15454482]; Resveratrol [PMID 23557933]; Selenium [PMID 19244175]; Vitamin E [PMID 19244175]; adenine [PMID 24211769]; aflatoxin B1 [PMID 20106945, 21632981, 21641981, 22100608]; all-trans-retinoic acid [PMID 21934132, 23830798, 33167477]; arsenite(3-) [PMID 32406909]; benzo[a]pyrene [PMID 20106945, 21632981]; bisphenol A [PMID 31601247]; butanal [PMID 26079696]; calcitriol [PMID 16002434, 21592394]; cisplatin [PMID 24211769, 27392435, 27594783]; copper(II) sulfate [PMID 19549813]; crotonaldehyde [PMID 20471460]; cyclosporin A [PMID 20106945]; dexamethasone [PMID 28628672]; dorsomorphin [PMID 27188386]; doxorubicin [PMID 29803840]; ethyl methanesulfonate [PMID 23649840, 24211769]; etoposide [PMID 24211769].
TRIM38 is affected by glycidyl methacrylate [PMID 36641056]; hydroxyurea [PMID 24211769]; indometacin [PMID 28628672]; leflunomide [PMID 28988120]; mercury dibromide [PMID 26272509, 27188386]; methyl methanesulfonate [PMID 24211769]; mitomycin C [PMID 24211769]; nickel atom [PMID 25583101]; nickel sulfate [PMID 18651567, 22714537]; panobinostat [PMID 26272509, 27188386]; paracetamol [PMID 21420995, 26690555]; perfluorononanoic acid [PMID 32588087]; phenylmercury acetate [PMID 26272509, 27188386]; quercetin [PMID 21632981]; silicon dioxide [PMID 25895662]; sodium arsenite [PMID 22714537, 28589171]; temozolomide [PMID 31758290]; testosterone [PMID 21592394, 33359661]; testosterone enanthate [PMID 17440010]; titanium dioxide [PMID 34973136]; trichostatin A [PMID 24935251, 26272509, 27188386]; troglitazone [PMID 25572481]; urethane [PMID 28818685]; valproic acid [PMID 23179753, 24383497, 25979313, 26272509, 27188386]; vorinostat [PMID 27188386].
TRIM38 is in a complex with G3BP1.